N(7)-methylguanine-tRNA biosynthesis in Drosophila willistoni (Fruit fly)

Class: tRNA modification

Member: tRNA (guanine-N(7)-)-methyltransferase, gene GK16167, UniProt B4N278, EC 2.1.1.33
  guanosine(46) in tRNA + S-adenosyl-L-methionine = N(7)-methylguanosine(46) in tRNA + S-adenosyl-L-homocysteine [RHEA:42708]
  Location: Nucleus
  Evidence for the pathway: by sequence model
Member: tRNA (guanine-N(7)-)-methyltransferase non-catalytic subunit wuho, gene wuho, UniProt B4NER4
  Location: Nucleus. Cytoplasm
  Function: Required for the Mettl1-dependent formation of N(7)-methylguanine at position 46 (m7G46) in tRNA (By similarity). In the Mettl1-wuho methyltransferase complex, it is required to stabilize and induce conformational changes of the catalytic subunit (By similarity). Required for binding of nanos mRNA and repression of translation by the mei-P26-bgcn-bam-sxl complex. May cooperate with mei-P26 and nanos to derepress the BMP signaling pathway. May cooperate with mei-P26 to suppress expression of a subset of microRNAs. May cooperate with mei-P26 to regulate bam expression levels in germline cells during gametogenesis. Required to promote mitosis to meiosis transition during gametogenesis. May regulate germline cell division in part by regulating ribosome biogenesis (By similarity).
  Evidence for the pathway: by sequence model
